Curated chemical-gene interactions, Comparative Toxicogenomics Database
Organism: Felis catus

Effects on cell and tissue processes:
- [[bexagliflozin affects glucose metabolic process] which affects glucose homeostasis] which affects the abundance of the compound, in Serum (PMID 37148170)

Compound: Blood Glucose (MeSH D001786)
